# TNIP3
Organism: Homo sapiens
Identifier: Q96KP6
Protein name: TNFAIP3-interacting protein 3

Regulation collected from pathway and interaction resources:
- AR (Androgen receptor) regulates transcription of TNIP3 [HTRIdb; PMID 20610535]
- FOXP3 (Forkhead box protein P3) regulates transcription of TNIP3 [HTRIdb; PMID 20554955]
- NFKB1 complex induces transcription of TNIP3 [ExTRI, TRRUST; PMID 18081698]
- NFKB1 (Nuclear factor NF-kappa-B p105 subunit) induces transcription of TNIP3 [ReMap, TRRUST, DoRothEA confidence B; PMID 18081698]
- NFKB1+NFKB2 complex induces transcription of TNIP3 [ExTRI, TRRUST; PMID 18081698]
- NFKB1+REL complex induces transcription of TNIP3 [ExTRI, TRRUST; PMID 18081698]
- NFKB1+RELA complex induces transcription of TNIP3 [ExTRI, TRRUST; PMID 18081698]
- NFKB1+RELB complex induces transcription of TNIP3 [ExTRI, TRRUST; PMID 18081698]
- NFKB2 complex induces transcription of TNIP3 [ExTRI, TRRUST; PMID 18081698]
- NFKB2+REL complex induces transcription of TNIP3 [ExTRI, TRRUST; PMID 18081698]
- NFKB2+RELA complex induces transcription of TNIP3 [ExTRI, TRRUST; PMID 18081698]
- NFKB2+RELB complex induces transcription of TNIP3 [ExTRI, TRRUST; PMID 18081698]
- REL complex induces transcription of TNIP3 [ExTRI, TRRUST; PMID 18081698]
- RELA complex induces transcription of TNIP3 [ExTRI, TRRUST; PMID 18081698]
- RELA (Transcription factor p65) induces transcription of TNIP3 [TRRUST, DoRothEA confidence D; PMID 18081698]
- RELA+RELB complex induces transcription of TNIP3 [ExTRI, TRRUST; PMID 18081698]
- RELB complex induces transcription of TNIP3 [ExTRI, TRRUST; PMID 18081698]
- REL+RELA complex induces transcription of TNIP3 [ExTRI, TRRUST; PMID 18081698]
- REL+RELB complex induces transcription of TNIP3 [ExTRI, TRRUST; PMID 18081698]
- Binding partners, no direction known: DAZAP2 [HuRI, IntAct; PMID 25416956, 32296183]; LZTS2 [HuRI, IntAct; PMID 25416956, 32296183]; TAX1BP1 [HuRI, IntAct; PMID 25416956, 31515488, 32296183]; TNIP1 [HuRI, IntAct; PMID 25416956, 32296183]

Intercellular roles and location: intracellular